Reactions and enzymes of one metabolic pathway
1. (1S,2R)-1-C-(indol-3-yl)glycerol 3-phosphate = indole + D-glyceraldehyde 3-phosphate
   enzyme: indole-3-glycerol-phosphate lyase (EC 4.1.2.8) [Arabidopsis thaliana TRPA1, TSA1]; tryptophan synthase (EC 4.2.1.20) [Saccharomyces cerevisiae S288C TRP5; Escherichia coli K-12 trpA, trpB; Arabidopsis thaliana TSB2, TRPA1, TSA1, TSB1; Bacillus subtilis subsp. subtilis str. 168 trpA, trpB]
   note: a part of multi-step reaction (ec 4.2.1.20, see R02722, R02340+R00674); natural substrates
   ids: KEGG R02340; MetaCyc RXN0-2381; SABIO-RK 9527; BRENDA BR48765,BS368282,BS383209
2. DIBOA-glucoside + 2-Oxoglutarate + Oxygen <=> TRIBOA-glucoside + Succinate + CO2
   enzyme: 2,4-dihydroxy-1,4-benzoxazin-3-one-glucoside dioxygenase (EC 1.14.11.59)
   note: 2-oxoglutarate-dependent dioxygenase BX6; natural substrates
   ids: KEGG R08972; MetaCyc RXN-6685; BRENDA BR49985
3. S-adenosyl-L-methionine + (2R)-4,7-dihydroxy-3-oxo-3,4-dihydro-2H-1,4-benzoxazin-2-yl beta-D-glucopyranoside = S-adenosyl-L-homocysteine + (2R)-4-hydroxy-7-methoxy-3-oxo-3,4-dihydro-2H-1,4-benzoxazin-2-yl beta-D-glucopyranoside
   enzyme: 2,4,7-trihydroxy-1,4-benzoxazin-3-one-glucoside 7-O-methyltransferase (EC 2.1.1.241)
   note: O-methyltransferase BX7; natural substrates
   ids: KEGG R08973; MetaCyc RXN-6687; SABIO-RK 14102; BRENDA BR49986
4. UDP-alpha-D-glucose + 2,4-dihydroxy-2H-1,4-benzoxazin-3(4H)-one = UDP + (2R)-4-hydroxy-3-oxo-3,4-dihydro-2H-1,4-benzoxazin-2-yl beta-D-glucopyranoside
   enzyme: 2,4-dihydroxy-7-methoxy-2H-1,4-benzoxazin-3(4H)-one 2-D-glucosyltransferase (EC 2.4.1.202)
   note: UDP-glucosyltransferase, bx8, bx9; natural substrates
   ids: KEGG R07426; MetaCyc RXN-7021; SABIO-RK 14087; BRENDA BR50178,BS354619
5. indole + [reduced NADPH-hemoprotein reductase] + O2 = indolin-2-one + [oxidized NADPH-hemoprotein reductase] + H2O
   enzyme: indole-2-monooxygenase (EC 1.14.14.153)
   note: natural substrates, generic, protein
   ids: KEGG R07403; BRENDA BR49969
6. indolin-2-one + [reduced NADPH-hemoprotein reductase] + O2 = 3-hydroxyindolin-2-one + [oxidized NADPH-hemoprotein reductase] + H2O
   enzyme: indolin-2-one monooxygenase (EC 1.14.14.157)
   note: Cytochrome P450 monooxygenase (CYP71C2), bx3; natural substrates, generic, protein
   ids: KEGG R07421; BRENDA BR49970
7. 3-hydroxyindolin-2-one + [reduced NADPH-hemoprotein reductase] + O2 = 2-hydroxy-2H-1,4-benzoxazin-3(4H)-one + [oxidized NADPH-hemoprotein reductase] + H2O
   enzyme: 3-hydroxyindolin-2-one monooxygenase (EC 1.14.14.109)
   note: natural substrates, generic, protein
   ids: KEGG R07422; BRENDA BR49971
8. 2-hydroxy-2H-1,4-benzoxazin-3(4H)-one + [reduced NADPH-hemoprotein reductase] + O2 = 2,4-dihydroxy-2H-1,4-benzoxazin-3(4H)-one + [oxidized NADPH-hemoprotein reductase] + H2O
   enzyme: 2-hydroxy-1,4-benzoxazin-3-one monooxygenase (EC 1.14.14.110)
   note: natural substrates, generic, protein
   ids: KEGG R07423; BRENDA BS422405
Gene names in square brackets are Swiss-Prot proteins with that EC number.

Pathway: Benzoxazinoid biosynthesis (KEGG pathway; reactions matched in BKMS-react)